Left side:
- N-acetyl-beta-D-6-sulfogalactosaminyl-(1->4)-alpha-L-iduronyl-(1->3)-N-acetyl-D-6-sulfogalactosamine [N-acetyl-β-D-6-sulfogalactosaminyl-(1→4)-α-L-iduronyl-(1→3)-N-acetyl-D-6-sulfogalactosamine(3−)]: CHEBI:152567; formula C22H33N2O23S2, charge -3; SMILES CC(=O)N[C@H]1[C@H](O[C@H]2[C@H](O)[C@@H](O)[C@H](O[C@H]3[C@@H](O)[C@@H](COS(=O)(=O)[O-])OC(O)[C@@H]3NC(C)=O)O[C@H]2C(=O)[O-])O[C@H](COS(=O)(=O)[O-])[C@H](O)[C@@H]1O
- H2O [water]: CHEBI:15377; formula H2O, charge 0; SMILES O
Right side:
- alpha-L-iduronyl-(1->3)-N-acetyl-D-6-sulfogalactosamine [α-L-iduronyl-(1→3)-N-acetyl-D-6-sulfogalactosamine(2−)]: CHEBI:152568; formula C14H21NO15S, charge -2; SMILES CC(=O)N[C@H]1C(O)O[C@H](COS(=O)(=O)[O-])[C@H](O)[C@@H]1O[C@@H]1O[C@@H](C(=O)[O-])[C@@H](O)[C@H](O)[C@H]1O
- N-acetyl-D-6-sulfogalactosamine [N-acetyl-D-6-sulfogalactosamine(1−)]: CHEBI:153064; formula C8H14NO9S, charge -1; SMILES CC(=O)N[C@H]1C(O)O[C@H](COS(=O)(=O)[O-])[C@H](O)[C@@H]1O
Reaction SMILES (left to right): CC(=O)N[C@H]1[C@H](O[C@H]2[C@H](O)[C@@H](O)[C@H](O[C@H]3[C@@H](O)[C@@H](COS(=O)(=O)[O-])OC(O)[C@@H]3NC(C)=O)O[C@H]2C(=O)[O-])O[C@H](COS(=O)(=O)[O-])[C@H](O)[C@@H]1O.[H]O[H]>>CC(=O)N[C@H]1C(O)O[C@H](COS(=O)(=O)[O-])[C@H](O)[C@@H]1O[C@@H]1O[C@@H](C(=O)[O-])[C@@H](O)[C@H](O)[C@H]1O.CC(=O)N[C@H]1C(O)O[C@H](COS(=O)(=O)[O-])[C@H](O)[C@@H]1O
Status: approved, chemically balanced.

Enzymes curated in Swiss-Prot (10 proteins, 7 organisms):
- Homo sapiens (Human): HEXA, Beta-hexosaminidase subunit alpha (P06865; physiological direction left-to-right; experimental; PMID:11707436); HEXB, Beta-hexosaminidase subunit beta (P07686; physiological direction left-to-right; experimental; PMID:11707436)
- Bos taurus (Bovine): HEXA, Beta-hexosaminidase subunit alpha (Q0V8R6; physiological direction left-to-right; by similarity)
- Felis catus (Cat) (Felis silvestris catus): HEXB, Beta-hexosaminidase subunit beta (P49614; physiological direction left-to-right; by similarity)
- Mus musculus (Mouse): Hexb, Beta-hexosaminidase subunit beta (P20060; physiological direction left-to-right; by similarity); Hexa, Beta-hexosaminidase subunit alpha (P29416; physiological direction left-to-right; by similarity)
- Pongo abelii (Sumatran orangutan) (Pongo pygmaeus abelii): HEXA, Beta-hexosaminidase subunit alpha (Q5RC84; physiological direction left-to-right; by similarity)
- Rattus norvegicus (Rat): Hexa, Beta-hexosaminidase subunit alpha (Q641X3; physiological direction left-to-right; by similarity); Hexb, Beta-hexosaminidase subunit beta (Q6AXR4; physiological direction left-to-right; by similarity)
- Sus scrofa (Pig): HEXB, Beta-hexosaminidase subunit beta (Q29548; physiological direction left-to-right; by similarity)

Literature: PMID:11707436

These participants make up RHEA:64384: N-acetyl-beta-D-6-sulfogalactosaminyl-(1->4)-alpha-L-iduronyl-(1->3)-N-acetyl-D-6-sulfogalactosamine + H2O = alpha-L-iduronyl-(1->3)-N-acetyl-D-6-sulfogalactosamine + N-acetyl-D-6-sulfogalactosamine
